MNXR180722: acyl-CoA: diacylglycerol acyltransferase (18:1(11Z))

Reaction: TG(18:1(11Z)/18:1(9Z)/18:1(11Z)) + CoA = 1,2-Diacyl-sn-glycerol (1-(11Z)-octadecenoyl,2-(9Z)-octadecenoyl, 18:1(11Z)/18:1(9Z)) + (11Z)-octadecenoyl-CoA
Not balanced or not checked.
Compounds:
- TG(18:1(11Z)/18:1(9Z)/18:1(11Z)) (MNXM135915; chebi:171445), C57H104O6, charge 0, SMILES CCCCCC/C=C\CCCCCCCCCC(=O)OCC(COC(=O)CCCCCCCCC/C=C\CCCCCC)OC(=O)CCCCCCC/C=C\CCCCCCCC
- CoA (MNXM727276; chebi:57287), C21H32N7O16P3S, charge -4, SMILES CC(C)(COP(=O)([O-])OP(=O)([O-])OC[C@H]1O[C@@H](N2C=NC3=C2N=CN=C3N)[C@H](O)[C@@H]1OP(=O)([O-])[O-])[C@@H](O)C(=O)NCCC(=O)NCCS
- 1,2-Diacyl-sn-glycerol (1-(11Z)-octadecenoyl,2-(9Z)-octadecenoyl, 18:1(11Z)/18:1(9Z)) (MNXM145566; biggM:12dgr18111Z1819Z)
- (11Z)-octadecenoyl-CoA (MNXM728520; chebi:75121), C39H64N7O17P3S, charge -4, SMILES CCCCCC/C=C\CCCCCCCCCC(=O)SCCNC(=O)CCNC(=O)[C@H](O)C(C)(C)COP(=O)([O-])OP(=O)([O-])OC[C@H]1O[C@@H](N2C=NC3=C2N=CN=C3N)[C@H](O)[C@@H]1OP(=O)([O-])[O-]

The same reaction in each source database:
- ModelSEED rxn34825 (acyl-CoA: diacylglycerol acyltransferase (18:1(11Z)); R_ACOADAGAT18111Z1819Z18111Z): 1,2-Diacyl-sn-glycerol (1-(11Z)-octadecenoyl,2-(9Z)-octadecenoyl, 18:1(11Z)/18:1(9Z)) + (11Z)-octadecenoyl-coa = CoA + Triacylglycerol (18:1(11Z)/18:1(9Z)/18:1(11Z))
